Bloc1s6 mouse PMID:19116644
GO-CAM causal activity model. Organism: Mus musculus.
Gene products: Bloc1s6

Activities:
1. activity of Bloc1s6 [PMID 19116644]
   occurs in: podocyte [PMID 19116644]
   is causally upstream of or within cellular response to epidermal growth factor stimulus [PMID 19116644]

2. activity of Bloc1s6 [PMID 19116644]
   occurs in: smooth muscle cell [PMID 19116644]

3. activity of Bloc1s6 [PMID 19116644]
   occurs in: kidney arterial blood vessel cell [PMID 19116644]

4. activity of Bloc1s6 [PMID 19116644]
   occurs in: mesangial cell [PMID 19116644]

5. activity of Bloc1s6 [PMID 19116644]
   occurs in: podocyte [PMID 19116644]

6. activity of Bloc1s6 [PMID 19116644]
   occurs in: stress fiber [PMID 19116644]

7. activity of Bloc1s6 [PMID 19116644]
   occurs in: focal adhesion [PMID 19116644]

8. activity of Bloc1s6 [PMID 19116644]
   occurs in: cell-cell contact zone [PMID 19116644]

9. activity of Bloc1s6 [PMID 19116644]
   occurs in: motile cell [PMID 19116644]

10. activity of Bloc1s6 [PMID 19116644]
   occurs in: contractile ring [PMID 19116644]

11. activity of Bloc1s6 [PMID 19116644]
   occurs in: ruffle [PMID 19116644]

12. activity of Bloc1s6 [PMID 19116644]
   is causally upstream of or within actin filament bundle assembly [PMID 19116644]

13. molecular adaptor activity, enabled by Bloc1s6 [PMID 19116644]
Other statements:
- Bloc1s6 (part of filamentous actin) [PMID 19116644]